Glutaryl-ACP-methyl-esters (cpd27180) in ModelSEED biochemistry

formula C20H34N3O11PR2S, charge 0; SMILES *[NH2+][C@@H](COP(=O)([O-])OCC(C)(C)[C@@H](O)C(=O)NCCC(=O)NCCSC(=O)CCCC(=O)OC)C(*)=O

Synonyms: a glutaryl-[acp] methyl ester

MetaCyc Glutaryl-ACP-methyl-esters

Formed in:
- NADPH + H+ + Enoylglutaryl-ACP-methyl-esters <=> NADP + Glutaryl-ACP-methyl-esters (rxn21859, EC 1.3.1.10)
Consumed in:
- Malonyl-acyl-carrierprotein- + Glutaryl-ACP-methyl-esters <=> CO2 + ACP + 3-Ketopimeloyl-ACP-methyl-esters (rxn21860, EC 2.3.1.41)
- NAD + Glutaryl-ACP-methyl-esters <=> NADH + H+ + Enoylglutaryl-ACP-methyl-esters (rxn46124)